L-homocysteine biosynthesis in Rhodopirellula baltica (strain DSM 10527 / NCIMB 13988 / SH1)

Class: Amino-acid biosynthesis

Sub-pathway: L-homocysteine from S-adenosyl-L-homocysteine
Step 1 of 1: Adenosylhomocysteinase, gene ahcY (RB6285), UniProt Q7TTZ5, EC 3.13.2.1
  S-adenosyl-L-homocysteine + H2O = L-homocysteine + adenosine [RHEA:21708]
  Cofactors: NAD(+)
  Location: Cytoplasm
  Evidence for the pathway: by sequence model
